ER stress and unfolded protein response (UPR) signaling pathway
Endoplasmic Reticulum Stress Signaling and the Pathogenesis of Hepatocarcinoma. Juncheng Wei, et al. Int J Mol Sci. 2021 Feb;22(4):1799. PMC7918477, F1

Overview of ER stress and unfolded protein response (UPR) signaling pathway. The accumulation of unfolded and/or misfolded protein induces ER stress and restores ER homeostasis. The cell activates a series of signaling pathways, named the unfolded protein response (UPR). The UPR is regulated by four main proteins: IRE1α, PERK, ATF6 and CREBH. IRE1α, PERK, ATF6 and CREBH are ultimately responsible for the activation of a set of transcription factors, including spliced Xbp1, ATF4, CHOP, cleaved ATF6 and cleaved CREBH.

Text mining of the figure suggests these Homo sapiens genes: ATF6, EIF2A, XBP1, ATF4
